Compound: Clofentezine
KEGG compound C18576

Properties:
* Formula: C14H8Cl2N4
* Exact mass: 302.0126
* Mol weight: 303.1461

Classification:
* Pesticides > Pesticides > Insect growth regulators > Mite growth regulators

Cross-references:
* CAS: 74115-24-5
* PubChem: 124489250
* ChEBI: 39315
